ANKS6 (ankyrin repeat and sterile alpha motif domain containing 6)
Signalling relations curated in SPIKE. Organism: Homo sapiens.

- Interacts with: AP2M1 (IP) [PMID 16713569]